MNXR133133: kynurenine--oxoglutarate transaminase

Reaction: alpha-aminobutyric acid (MNXM15850) + Keto-Acid (MNXM162544) = 2-oxobutanoate (MNXM159) + L-tryptophan (MNXM741553)
Not balanced or not checked.
Compounds:
- alpha-aminobutyric acid (MNXM15850; chebi:35621), C4H9NO2, charge 0, SMILES CCC(N)C(=O)O
- Keto-Acid (MNXM162544; seedM:cpd29316)
- 2-oxobutanoate (MNXM159; chebi:16763), C4H5O3, charge -1, SMILES CCC(=O)C(=O)[O-]
- L-tryptophan (MNXM741553; chebi:57912), C11H12N2O2, charge 0, SMILES [NH3+][C@@H](CC1=CNC2=C1C=CC=C2)C(=O)[O-]
EC numbers: 2.6.1.7 (kynurenine--oxoglutarate transaminase)

The same reaction in each source database:
- SABIO-RK 7023: 2-Oxobutyrate + Tryptophan = Aminobutyrate + Ketoacid
